6 reactions in ModelSEED biochemistry, ordered through shared intermediates.

1. NAD + BDOH <=> NADH + H+ + ACTN
  (R,R)-Butane-2,3-diol:NAD+ oxidoreductase, rxn02112; EC 1.1.1.4; dG'0 2.3 +/- 0.9 kcal/mol (openTECR)
2. 2 Pyruvate + H+ => CO2 + (S)-2-Acetolactate
  pyruvate:pyruvate acetaldehydetransferase (decarboxylating), rxn15021; EC 2.2.1.6, 4.1.3.18
3. H+ + (S)-2-Acetolactate => CO2 + (R)-Acetoin
  (S)-2-Hydroxy-2-methyl-3-oxobutanoate carboxy-lyase, rxn15383; EC 4.1.1.5; dG'0 -1.7 +/- 1.1 kcal/mol (Group contribution)
4. NAD + (R)-Acetoin <=> NADH + H+ + DTYL
  (R)-Acetoin:NAD+ oxidoreductase, rxn15373; EC 1.1.1.303; dG'0 7.1 +/- 0.5 kcal/mol (eQuilibrator)
5. NAD + BDOH <=> NADH + H+ + (R)-Acetoin
  (R,R)-Butane-2,3-diol:NAD+ oxidoreductase, rxn39373; EC 1.1.1.4; dG'0 2.3 +/- 0.9 kcal/mol (openTECR)
6. H+ + (S)-2-Acetolactate + Acceptor <=> CO2 + DTYL + Donor-H2
  RXN-6081.c, rxn24129

These steps belong to the MetaCyc pathway superpathway of (R,R)-butanediol biosynthesis.
Classes: Butanediol Biosynthesis; Fermentation to Alcohols; ; Generation of Precursor Metabolite and Energy
Contained in: superpathway of 2,3-butanediol biosynthesis
Contains: (R,R)-butanediol biosynthesis; (R,R)-butanediol degradation; pyruvate fermentation to (R)-acetoin I; pyruvate fermentation to (R)-acetoin II